an (S)-3-hydroxy-3-methylglutaryl-ACPI domain within [CurA pks] (cpd48752) in ModelSEED biochemistry

formula C20H33N3O12PR2S, charge -1; SMILES *[NH2+][C@@H](COP(=O)([O-])OCC(C)(C)[C@@H](O)C(=O)NCCC(=O)NCCSC(=O)CC(C)(O)CC(=O)[O-])C(*)=O

MetaCyc HMG-CurA-ACPI-Domain

Formed in:
- H2O + an acetoacetyl-ACPI domain within [CurA pks] + an acetyl-[CurB acyl-carrier protein] <=> H+ + a holo [CurB acyl-carrier protein] + an (S)-3-hydroxy-3-methylglutaryl-ACPI domain within [CurA pks] (rxn57642)
Consumed in:
- O2 + 2-Oxoglutarate + H+ + Cl- + an (S)-3-hydroxy-3-methylglutaryl-ACPI domain within [CurA pks] <=> H2O + CO2 + Succinate (rxn59391)